ScrR regulon
Shewanella sp ANA-3, RegPrecise 3

Biological process: Sucrose utilization
Effector: Sucrose
Regulator family: LacI
Regulator locus tag: Shewana3_0065
Regulog: ScrR - Shewanellaceae
Regulator type: Transcription factor
Regulation mode: repressor
Size: 4 genes in 3 operons
Method: comparative genomics reconstruction; positions are relative to the first gene's start codon

Regulated operons:
Operon scrP
  Site: AACTTAATCGATTAAGTT at -88 (score 7.1)
  scrP (Shewana3_0066): Sucrose phosphorylase (EC 2.4.1.7)
Operon scrT
  Site: AACTTAATCGATTAAGTT at -186 (score 7.1)
  scrT (Shewana3_0067): Predicted sucrose permease, MFS family, FucP subfamily
Operon omp(Scr)-scrK
  Site: AACTTAATCGATTAAGAT at -125 (score 6.9)
  omp(Scr) (Shewana3_0068): Predicted sucrose-specific TonB-dependent receptor
  scrK (Shewana3_0069): Fructokinase (EC 2.7.1.4)
